1,2-Epoxybutane
KEGG compound C19237
Also called: 1-Butene oxide

Properties
* Formula: C4H8O
* Exact mass: 72.0575
* Mol weight: 72.11

Cross-references
* CAS: 106-88-7
* PubChem: 124489909
* ChEBI: 82326
